Transport systems of one family in the Transporter Classification Database (α-Type Channels).

Substrates: ion, calcium ion

This is Family 1.A.158 (TC 1.A.158).